Hydroxyl Radical
Sus scrofa, Comparative Toxicogenomics Database, MeSH D017665

Interactions in context:
- MT3 protein binds to and affects the metabolism of Hydroxyl Radical (PMID 12680700)
